SUMO2
Type: protein
Organism: Homo sapiens
Identifier: P61956
Protein name: Small ubiquitin-related modifier 2

Curated causal relations that act on it:
- RNF111 (E3 ubiquitin-protein ligase Arkadia) destabilizes SUMO2 by polyubiquitination.
  Evidence (PMID 23530056; Homo sapiens, HEK-293 cell): Arkadia ubiquitinates poly-SUMO2 chains in a SIM- and RING-dependent manner.
- RNF4 (E3 ubiquitin-protein ligase RNF4) destabilizes SUMO2 by polyubiquitination.
  Evidence (PMID 18408734; in vitro): Here we demonstrate that the RING-domain-containing ubiquitin E3 ligase, RNF4 (also known as SNURF), targets poly-SUMO-modified proteins for degradation mediated by ubiquitin. RNF4 depletion or proteasome inhibition led to accumulation of mixed, polyubiquitinated, poly-SUMO chains. PML protein accumulated in RNF4-depleted cells and was ubiquitinated by RNF4 in a SUMO-dependent fashion in vitro.RNF4 preferentially binds to and ubiquitinates SUMO-2 polymers over SUMO-2 monomers in vitro